A drug

Properties
Formula: C10H10BrNO2
Exact mass: 254.9895
Mol weight: 256.0959

Efficacy
Antipsychotic

This drug is Brofoxine (USAN/INN).
KEGG drug D02638

Cross-references
CAS: 21440-97-1
PubChem: 17396808
LigandBox: D02638
NIKKAJI: J10.783B
